Left side:
- 2,3-dihydroxybenzoate: CHEBI:36654; formula C7H5O4, charge -1; SMILES O=C([O-])c1cccc(O)c1O
- NADH [NADH(2−)]: CHEBI:57945; formula C21H27N7O14P2, charge -2; SMILES NC(=O)C1=CN([C@@H]2O[C@H](COP(=O)([O-])OP(=O)([O-])OC[C@H]3O[C@@H](n4cnc5c(N)ncnc54)[C@H](O)[C@@H]3O)[C@@H](O)[C@H]2O)C=CC1
- O2 [dioxygen]: CHEBI:15379; formula O2, charge 0; SMILES O=O
- H(+) [hydron]: CHEBI:15378; formula H, charge 1; SMILES [H+]
Right side:
- 2,3,6-trihydroxybenzoate: CHEBI:747896; formula C7H5O5, charge -1
- NAD(+) [NAD(1−)]: CHEBI:57540; formula C21H26N7O14P2, charge -1; SMILES NC(=O)c1ccc[n+]([C@@H]2O[C@H](COP(=O)([O-])OP(=O)([O-])OC[C@H]3O[C@@H](n4cnc5c(N)ncnc54)[C@H](O)[C@@H]3O)[C@@H](O)[C@H]2O)c1
- H2O [water]: CHEBI:15377; formula H2O, charge 0; SMILES O
Status: approved, chemically balanced.

Enzymes curated in Swiss-Prot (1 proteins, 1 organisms):
- Rhodococcus jostii (strain RHA1): RHA1_ro01869, 3-hydroxybenzoate 6-hydroxylase (Q0SFK6; physiological direction left-to-right; experimental; PMID:22207056)

Literature: PMID:22207056

These participants make up RHEA:89063: 2,3-dihydroxybenzoate + NADH + O2 + H(+) = 2,3,6-trihydroxybenzoate + NAD(+) + H2O
